MNXR200648: tetraacyldisaccharide 4'-kinase

Reaction: lipid A disaccharide (Vibrio cholerae serogroup O1 El Tor) (MNXM1559796) + ATP (MNXM3) = lipid IVA (Vibrio cholerae serogroup O1 El Tor) (MNXM1560209) + H(+) (MNXM1) + ADP (MNXM40333)
Mass and charge balanced.
EC numbers: 2.7.1.130 (tetraacyldisaccharide 4'-kinase)

The same reaction in each source database:
- MetaCyc RXN2G6Z-1: lipid A disaccharide (Vibrio cholerae serogroup O1 El Tor) + ATP => lipid IVA (Vibrio cholerae serogroup O1 El Tor) + ADP + H+
